Data on one enzyme class from the literature (BRENDA)

Natural substrates and products:
- 2 S-adenosyl-L-methionine + norbelladine -> 2 S-adenosyl-L-homocysteine + 4'-O-methylnorbelladine + 3'-O-methylnorbelladine (the enzyme exhibis both para- and meta-O-methylation activities toward norbelladine to give 4'- and 3'-Omethylnorbelladine); Lycoris radiata [Li 2019]
- S-adenosyl-L-methionine + norbelladine -> S-adenosyl-L-homocysteine + 4'-O-methylnorbelladine; Narcissus aff. pseudonarcissus MK-2014, Galanthus elwesii, Galanthus sp., Lycoris aurea, Zephyranthes bifida [Kilgore 2016a, Kilgore 2016b, Kilgore 2014, Reis 2019]
- S-adenosyl-L-methionine + norbelladine -> S-adenosyl-L-homocysteine + 4'-O-methylnorbelladine (4'-O-methylnorbelladine is an universal precursor of all the primary Amaryllidaceae alkaloid skeletons); Lycoris aurea [Sun 2018]

Substrates and products:
- no activity with caffeic acid, vanillin, 3,4-dihydroxybenzaldehyde, and tyramine; Narcissus aff. pseudonarcissus MK-2014 [Kilgore 2014]
- no activity with vanillin, isovanillin, o-vanillin or tyramine; Lycoris aurea [Sun 2018]
- 2 adenosyl-L-methionine + 1,2,3,4-4H-6,7-isoquinolinediol -> 2 S-adenosyl-L-homocysteine + 1,2,3,4-4H-6-methoxy-7-isoquinolinol + 1,2,3,4-4H-7-methoxy-6-isoquinolinol (1,2,3,4-4H-6-methoxy-7-isoquinolinol and 1,2,3,4-4H-7-methoxy-6-isoquinolinol are produced in the ratio 10.5:1); Lycoris radiata [Li 2019]
- 2 S-adenosyl-L-methionine + (-)-epinephrine -> 2 S-adenosyl-L-homocysteine + 4-O-methylepinephrine + 3-O-methylepinephrine (4-O-methylepinephrine and 3-O-methylepinephrine are produced in the ratio 6.0:1); Lycoris radiata [Li 2019]
- 2 S-adenosyl-L-methionine + (-)-norepinephrine -> 2 S-adenosyl-L-homocysteine + 4-O-methylnorepinephrine + 3-O-methylnorepinephrine (4-O-methylnorepinephrine and 3-O-methylnorepinephrine are produced in the ratio 14.7:1); Lycoris radiata [Li 2019]
- 2 S-adenosyl-L-methionine + 3,4,5-trihydroxybenzaldehyde -> 2 S-adenosyl-L-homocysteine + 3,5-dihydroxy-4-methoxybenzaldehyde + 5-hydroxyvanillin (3,5-dihydroxy-4-methoxybenzaldehyde and 5-hydroxyvanillin are produced in the ratio 1:99.9); Lycoris radiata [Li 2019]
- 2 S-adenosyl-L-methionine + 3,4-dihydroxybenzaldehyde -> 2 S-adenosyl-L-homocysteine + vanillin + isovanillin; Lycoris aurea [Sun 2018]
- 2 S-adenosyl-L-methionine + 3,4-dihydroxybenzaldehyde -> 2 S-adenosyl-L-homocysteine + vanillin + isovanillin (vanillin and isovanillin are produced in the ratio 1:10.5); Lycoris radiata [Li 2019]
- 2 S-adenosyl-L-methionine + 3,4-dihydroxybenzylamine -> 2 S-adenosyl-L-homocysteine + 3-hydroxy-4-methoxybenzylamine + 4-hydroxy-3-methoxybenzylamine (3-hydroxy-4-methoxybenzylamine and 4-hydroxy-3-methoxybenzylamine are produced in the ratio 21.4:1); Lycoris radiata [Li 2019]
- 2 S-adenosyl-L-methionine + 4-bromo-catechol -> 2 S-adenosyl-L-homocysteine + 5-bromo-2-methoxyphenol + 4-bromo-2-methoxyphenol (5-bromo-2-methoxyphenol and 4-bromo-2-methoxyphenol are produced in the ratio 54.8:1); Lycoris radiata [Li 2019]
- 2 S-adenosyl-L-methionine + 4-fluoro-catechol -> 2 S-adenosyl-L-homocysteine + 5-fluoro-2-methoxyphenol + 4-fluoro-2-methoxyphenol (5-fluoro-2-methoxyphenol and 4-fluoro-2-methoxyphenol are produced in the ratio 1.5:1); Lycoris radiata [Li 2019]
- 2 S-adenosyl-L-methionine + 5-hydroxyvanillin -> 2 S-adenosyl-L-homocysteine + 3,4-dimethoxy-5-hydroxybenzaldehyde + 3,5-dimethoxy-4-hydroxybenzaldehyde (3,4-dimethoxy-5-hydroxybenzaldehyde and 3,5-dimethoxy-4-hydroxybenzaldehyde are produced in the ratio 1:27.9); Lycoris radiata [Li 2019]
- 2 S-adenosyl-L-methionine + caffeic acid -> 2 S-adenosyl-L-homocysteine + ferulic acid + isoferulic acid; Lycoris aurea [Sun 2018]
- 2 S-adenosyl-L-methionine + caffeic acid -> 2 S-adenosyl-L-homocysteine + ferulic acid + isoferulic acid (ferulic acid and isoferulic acid are produced in the ratio 1:1.3); Lycoris radiata [Li 2019]
- 2 S-adenosyl-L-methionine + dopamine -> 2 S-adenosyl-L-homocysteine + 4-O-methyldopamine + 3-O-methyldopamine (4-O-methyldopamine and 3-O-methyldopamine are produced in the ratio 83.8:1); Lycoris radiata [Li 2019]
- 2 S-adenosyl-L-methionine + ethyl 3,4-dihydroxybenzoate -> 2 S-adenosyl-L-homocysteine + ethyl 3-hydroxy-4-methoxybenzoate + ethyl 4-hydroxy-3-methoxybenzoate (ethyl 3-hydroxy-4-methoxybenzoate and ethyl 4-hydroxy-3-methoxybenzoate are produced in the ratio 1:99.9); Lycoris radiata [Li 2019]
- 2 S-adenosyl-L-methionine + higenamine -> 2 S-adenosyl-L-homocysteine + coclaurine + isococlaurine (coclaurine and isococlaurine are produced in the ratio 99.9:1); Lycoris radiata [Li 2019]
- 2 S-adenosyl-L-methionine + norbelladine -> 2 S-adenosyl-L-homocysteine + 4'-O-methylnorbelladine + 3'-O-methylnorbelladine; Lycoris aurea [Sun 2018]
- 2 S-adenosyl-L-methionine + norbelladine -> 2 S-adenosyl-L-homocysteine + 4'-O-methylnorbelladine + 3'-O-methylnorbelladine (the enzyme exhibis both para- and meta-O-methylation activities toward norbelladine to give 4'- and 3'-O-methylnorbelladine. 4'-O-Methylnorbelladine and 3'-O-methylnorbelladine in the ratio of 3.5:1); Lycoris radiata [Li 2019]
- S-adenosyl-L-methionine + dopamine -> ?; Narcissus aff. pseudonarcissus MK-2014 [Kilgore 2014]
- S-adenosyl-L-methionine + N-methylnorbelladine -> ?; Narcissus aff. pseudonarcissus MK-2014 [Kilgore 2014]

Metals and ions:
- Mn2+ (0.05-0.1 mM, activates); Lycoris aurea [Sun 2018]

KM:
- 0.0016 mM for norbelladine (at pH 8.8 and 37°C); Narcissus aff. pseudonarcissus MK-2014 [Kilgore 2014]
- 0.0019 mM for N-methylnorbelladine (at pH 8.8 and 37°C); Narcissus aff. pseudonarcissus MK-2014 [Kilgore 2014]
- 0.0073 mM for dopamine (at pH 8.8 and 37°C); Narcissus aff. pseudonarcissus MK-2014 [Kilgore 2014]
- 0.02032 mM for caffeic acid (pH 7.8, 37°C); Lycoris aurea [Sun 2018]
- 0.0285 mM for S-adenosyl-L-methionine (at pH 8.8 and 37°C); Narcissus aff. pseudonarcissus MK-2014 [Kilgore 2014]
- 0.12 mM for caffeic acid (pH 9.0, 37°C, product: isoferulic acid); Lycoris radiata [Li 2019]
- 0.15194 mM for 3,4-Dihydroxybenzaldehyde (pH 7.8, 37°C); Lycoris aurea [Sun 2018]
- 0.225 mM for caffeic acid (pH 9.0, 37°C, product: ferulic acid); Lycoris radiata [Li 2019]
- 0.251 mM for 3,4-Dihydroxybenzaldehyde (pH 9.0, 37°C, product: isovanillin); Lycoris radiata [Li 2019]
- 0.267 mM for 3,4-Dihydroxybenzaldehyde (pH 9.0, 37°C, product: vanillin); Lycoris radiata [Li 2019]
- 0.294 mM for norbelladine (pH 9.0, 37°C, product: 4'-O-methylnorbelladine); Lycoris radiata [Li 2019]
- 0.396 mM for norbelladine (pH 9.0, 37°C, product: 3'-O-methylnorbelladine); Lycoris radiata [Li 2019]

kcat:
- 0.00038 s-1 for caffeic acid (pH 7.8, 37°C); Lycoris aurea [Sun 2018]
- 0.0011 s-1 for 3,4-Dihydroxybenzaldehyde (pH 9.0, 37°C, product: isovanillin); Lycoris radiata [Li 2019]
- 0.0023 s-1 for caffeic acid (pH 9.0, 37°C, product: isoferulic acid); Lycoris radiata [Li 2019]
- 0.00275 s-1 for norbelladine (pH 9.0, 37°C, product: 3'-O-methylnorbelladine); Lycoris radiata [Li 2019]
- 0.0032 s-1 for caffeic acid (pH 9.0, 37°C, product: ferulic acid); Lycoris radiata [Li 2019]
- 0.0084 s-1 for norbelladine (pH 9.0, 37°C, product: 4'-O-methylnorbelladine); Lycoris radiata [Li 2019]
- 0.0173 s-1 for 3,4-Dihydroxybenzaldehyde (pH 7.8, 37°C); Lycoris aurea [Sun 2018]
- 0.0179 s-1 for 3,4-Dihydroxybenzaldehyde (pH 9.0, 37°C, product: vanillin); Lycoris radiata [Li 2019]
- 0.022 s-1 for norbelladine (at pH 8.8 and 37°C); Narcissus aff. pseudonarcissus MK-2014 [Kilgore 2014]
- 0.043 s-1 for N-methylnorbelladine (at pH 8.8 and 37°C); Narcissus aff. pseudonarcissus MK-2014 [Kilgore 2014]
- 0.06 s-1 for dopamine (at pH 8.8 and 37°C); Narcissus aff. pseudonarcissus MK-2014 [Kilgore 2014]
- 0.075 s-1 for S-adenosyl-L-methionine (at pH 8.8 and 37°C); Narcissus aff. pseudonarcissus MK-2014 [Kilgore 2014]

kcat/KM:
- 0.00438 mM-1 s-1 for 3,4-Dihydroxybenzaldehyde (pH 9.0, 37°C, product: isovanillin); Lycoris radiata [Li 2019]
- 0.0069 mM-1 s-1 for norbelladine (pH 9.0, 37°C, product: 3'-O-methylnorbelladine); Lycoris radiata [Li 2019]
- 0.01435 mM-1 s-1 for caffeic acid (pH 9.0, 37°C, product: ferulic acid); Lycoris radiata [Li 2019]
- 0.0194 mM-1 s-1 for caffeic acid (pH 9.0, 37°C, product: isoferulic acid); Lycoris radiata [Li 2019]
- 0.0285 mM-1 s-1 for norbelladine (pH 9.0, 37°C, product: 4'-O-methylnorbelladine); Lycoris radiata [Li 2019]
- 0.0673 mM-1 s-1 for 3,4-Dihydroxybenzaldehyde (pH 9.0, 37°C, product: vanillin); Lycoris radiata [Li 2019]
- 13.3 mM-1 s-1 for norbelladine (at pH 8.8 and 37°C); Narcissus aff. pseudonarcissus MK-2014 [Kilgore 2014]
- 2.7 mM-1 s-1 for S-adenosyl-L-methionine (at pH 8.8 and 37°C); Narcissus aff. pseudonarcissus MK-2014 [Kilgore 2014]
- 21.7 mM-1 s-1 for N-methylnorbelladine (at pH 8.8 and 37°C); Narcissus aff. pseudonarcissus MK-2014 [Kilgore 2014]
- 8.3 mM-1 s-1 for dopamine (at pH 8.8 and 37°C); Narcissus aff. pseudonarcissus MK-2014 [Kilgore 2014]

Function:
- physiological function (the enzyme is involved in alkaloids biosynthesis); Zephyranthes bifida [Reis 2019]
- physiological function (the enzyme may play a multifunctional role, and could be the foundation for Amaryllidaceae alkaloid biosynthesis in Lycoris aurea); Lycoris aurea [Sun 2018]

Expression:
- down-regulated (abscisic acid treatment dramatically decreases the expression level); Lycoris aurea [Sun 2018]
- up-regulated (sodium chloride, cold, polyethylene glycol, sodium nitroprusside, and methyl jasmonate treatments can significantly increase LaOMT1 transcripts); Lycoris aurea [Sun 2018]

Localisation:
- cytoplasm (the enzyme is mainly localized in cytoplasm and endosome); Lycoris aurea [Sun 2018]
- endosome (the enzyme is mainly localized in cytoplasm and endosome); Lycoris aurea [Sun 2018]

Source tissue:
- bulb; Narcissus aff. pseudonarcissus MK-2014, Galanthus elwesii, Galanthus sp., Lycoris aurea [Kilgore 2016a, Kilgore 2014, Sun 2018]
- bulb (highest gene expression level is found in bulbs of both young plants and acclimated plants); Zephyranthes bifida [Reis 2019]
- column; Lycoris aurea [Sun 2018]
- filament; Lycoris aurea [Sun 2018]
- flower stalk; Lycoris aurea [Sun 2018]
- inflorescence; Narcissus aff. pseudonarcissus MK-2014, Galanthus elwesii, Galanthus sp. [Kilgore 2016a, Kilgore 2014]
- leaf; Narcissus aff. pseudonarcissus MK-2014, Galanthus elwesii, Galanthus sp., Lycoris aurea [Kilgore 2016a, Kilgore 2014, Sun 2018]
- leaf (gene is similarly expressed in roots, bulbs, leaves, old leaves and flowering stems); Zephyranthes bifida [Reis 2019]
- petal; Lycoris aurea [Sun 2018]
- plant ovary (highest expression level); Lycoris aurea [Sun 2018]
- root; Lycoris aurea [Sun 2018]
- root (gene is similarly expressed in roots, bulbs, leaves, old leaves and flowering stems); Zephyranthes bifida [Reis 2019]
- stem (gene is similarly expressed in roots, bulbs, leaves, old leaves and flowering stems); Zephyranthes bifida [Reis 2019]

Subunits:
- x * 27000, calculated from amino acid sequence; Narcissus aff. pseudonarcissus MK-2014 [Kilgore 2014]
- x * 29000, His-tagged enzyme, SDS-PAGE; Narcissus aff. pseudonarcissus MK-2014 [Kilgore 2014]

Molecular weight:
- 26980 Da (calculated from sequence); Lycoris aurea [Sun 2018]
- 27000 Da (x * 27000, calculated from amino acid sequence); Narcissus aff. pseudonarcissus MK-2014 [Kilgore 2014]
- 29000 Da; Narcissus aff. pseudonarcissus MK-2014 [Kilgore 2014]

pH optimum:
- 8; Lycoris aurea [Sun 2018]
- 8.8; Narcissus aff. pseudonarcissus MK-2014 [Kilgore 2014]

pH range:
- 6.5-9.5 (pH 6.5: about 35% of maximal activity, pH 9.3: about 90% of maximal activity); Lycoris aurea [Sun 2018]

Temperature optimum:
- 40-45 °C; Lycoris aurea [Sun 2018]
- 45 °C; Narcissus aff. pseudonarcissus MK-2014 [Kilgore 2014]

Temperature range:
- 30-50 °C (30°C: about 60% of maximal activity, 50°C: about 55% of maximal activity); Lycoris aurea [Sun 2018]

pI:
- 5 (calculated from sequence); Lycoris aurea [Sun 2018]

Cloning:
- expressed in Escherichia coli BL21(DE3) Codon Plus RIL cells; Narcissus aff. pseudonarcissus MK-2014 [Kilgore 2014]
- heterologous expression in Escherichia coli BL21 (DE3); Lycoris aurea [Sun 2018]
- overexpression in Escherichia coli; Lycoris radiata [Li 2019]

Purification:
- Talon resin column chromatography; Narcissus aff. pseudonarcissus MK-2014 [Kilgore 2014]

Enzyme: EC 2.1.1.336: norbelladine O-methyltransferase.
Synonyms: LaOMT1, N4OMT, N4OMT1, norbelladine 4'-O-methyltransferase, RbN4OMT
KEGG pathways: Biosynthesis of secondary metabolites; Isoquinoline alkaloid biosynthesis
MetaCyc pathways: Amaryllidacea alkaloids biosynthesis
Protein:
- Galanthus elwesii, Galanthus sp., Lycoris aurea [Kilgore 2016a, Kilgore 2016b, Sun 2018]
- A0A4D5YH13; Zephyranthes bifida [Reis 2019]
- A0A5C2H154; Lycoris radiata [Li 2019]
- N4OMT (A0A077EWA5); Narcissus aff. pseudonarcissus MK-2014 [Kilgore 2016a, Kilgore 2016b, Kilgore 2014]
Names used:
- LaOMT1; Lycoris aurea [Sun 2018]
- N4OMT; Lycoris radiata [Li 2019]
- N4OMT1; Narcissus aff. pseudonarcissus MK-2014, Galanthus elwesii, Galanthus sp., Lycoris aurea [Kilgore 2016a, Kilgore 2016b, Kilgore 2014]
- norbelladine 4'-O-methyltransferase; Lycoris radiata, Zephyranthes bifida [Li 2019, Reis 2019]
- RbN4OMT; Zephyranthes bifida [Reis 2019]

References:
[Kilgore 2016a] Kilgore, M.B.; Augustin, M.M.; May, G.D.; Crow, J.A.; Kutchan, T.M. CYP96T1 of Narcissus sp. aff. pseudonarcissus catalyzes formation of the para-para' C-C phenol couple in the Amaryllidaceae alkaloids (2016), Front. Plant Sci., 7, 225.
[Kilgore 2016b] Kilgore, M.B.; Kutchan, T.M. The Amaryllidaceae alkaloids: biosynthesis and methods for enzyme discovery (2016), Phytochem. Rev., 15, 317-337.
[Kilgore 2014] Kilgore, M.B.; Augustin, M.M.; Starks, C.M.; ONeil-Johnson, M.; May, G.D.; Crow, J.A.; Kutchan, T.M. Cloning and characterization of a norbelladine 4-O-methyltransferase involved in the biosynthesis of the Alzheimers drug galanthamine in Narcissus sp. aff. pseudonarcissus (2014), PLoS ONE, 9, e103223.
[Li 2019] Li, W.; Qiao, C.; Pang, J.; Zhang, G.; Luo, Y. The versatile O-methyltransferase LrOMT catalyzes multiple O-methylation reactions in amaryllidaceae alkaloids biosynthesis (2019), Int. J. Biol. Macromol., 141, 680-692 .
[Sun 2018] Sun, B.; Wang, P.; Wang, R.; Li, Y.; Xu, S. Molecular Cloning and Characterization of a meta/para-O-Methyltransferase from Lycoris aurea (2018), Int. J. Mol. Sci., 19, 1911 .
[Reis 2019] Reis, A.; Magne, K.; Massot, S.; Tallini, L.R.; Scopel, M.; Bastida, J.; Ratet, P.; Zuanazzi, J.A.S. Amaryllidaceae alkaloids identification and partial characterization of montanine production in Rhodophiala bifida plant (2019), Sci. Rep., 9, 8471 .